A lipid-related gene of Mus musculus (LIPID MAPS Proteome Database).

GO function: sialyltransferase activity (IDA)
GO process: carbohydrate biosynthetic process (IDA); glycolipid biosynthetic process (IDA); protein O-linked glycosylation (IDA); sialylation (IDA)
GO component: integral component of Golgi membrane (IEA)
Domains: Glycosyl transferase, family 29; Sialyltransferase

Name of this entry: St8sia6, ST8 alpha-N-acetyl-neuraminide alpha-2,8-sialyltransferase 6 (Mus musculus).